Reaction: (6E)-9-methyldec-6-enoate + ATP + CoA = (6E)-9-methyldec-6-enoyl-CoA + ADP + phosphate
Mass and charge balanced.

The same reaction in each source database:
- MetaCyc: (6E)-9-methyldec-6-enoate + coenzyme A + ATP => (6E)-9-methyldec-6-enoyl-CoA + ADP + phosphate

Names: long-chain-fatty-acid--CoA ligase
EC numbers: 6.2.1.3 (long-chain-fatty-acid--CoA ligase)
Source identifiers: MetaCyc RXN-21449
MetaNetX MNXR193139
